CD63-AS1 (Homo sapiens): relations recorded in Comparative Toxicogenomics Database

CD63-AS1 is affected by bisphenol A [PMID 33670352]; sodium arsenite [PMID 34032870].